Cyanoamino acid metabolism in Clostridium acetobutylicum ATCC 824
Subsystem of OptFlux repository model iCAC490, a genome-scale metabolic model of Clostridium acetobutylicum ATCC 824. It holds 2 reactions and 2 genes.

reaction | equation | compartment | EC | gene rule | PMID
R00483: L-aspartate:ammonia ligase (AMP-forming) | ATP + NH3 + L-Aspartate → Diphosphate + AMP + 1.21 H+ + L-Asparagine | cytoplasm | 6.3.1.1 | Unassigned | -
R00945: 5,10-Methylenetetrahydrofolate:glycine hydroxymethyltransferase | H2O + Glycine + 5,10-Methylenetetrahydrofolate ⇌ L-Serine + 0.01 H+ + Tetrahydrofolate | cytoplasm | 2.1.2.1 | CAC2264 | -

Genes: Unassigned, CAC2264